MNXR204825: reaction in the MetaNetX namespace

Reaction: beta-D-fructose [side 1] + phosphoenolpyruvate [side 2] = pyruvate [side 2] + keto-D-fructose 6-phosphate [side 2]
Mass and charge balanced. Transport between compartments.

The same reaction in each source database:
- VMH FRUpts2: D-Fructose [extracellular] + Phosphoenolpyruvate [cytosol] => D-Fructose 6-phosphate [cytosol] + Pyruvate [cytosol]
